Possible Homo sapiens genes, matched automatically to the figure's text: KLF1, BCL11A, HBG1, HBG2, ZNF410, CHD4

Caption: Control of Gamma Globin Gene Transcription. Gamma globin production for the generation of fetal hemoglobin (HbF) occurs through the transcription of the HBG1/2 genes. (1) This can be negatively regulated through expression of B-cell lymphoma/leukemia 11A gene (BCL11A), which has been extensively studied in CRISPR knockout models for the induction of gamma globin expression (Frangoul et al. (), Lamsfus-Calle et al. (), Khosravi et al. (), Wu et al. (). (2) Kruppel-like factor 1 (KLF1) can directly activate gamma globin gene repressors such as BCL11A to play a role in switch from gamma to beta globin. CRISPR knockout studies of KLF1 have showed induction of gamma globin expression [Shariati et al. ()]. (3) Zinc finger protein 410 (ZNF410) can regulate BCL11A repression of gamma globin gene expression via induction of the Nucleosome Remodeling Deacetylase (NuRD) complex component CHD4. BCL11A contains a motif that can interact with a variety of NuRD-associated molecules, thus allowing for activation and then subsequent repression of gamma globin gene expression. CRISPR knockout studies of ZNF410 have identified its role as a possible gene target for induction of gamma globin expression [Lan et al. ()]. Speckle-type POZ protein (SPOP) not included in the pathway.
Paper: Using Clustered Regularly Interspaced Short Palindromic Repeats gene editing to induce permanent expression of fetal hemoglobin in β-thalassemia and sickle cell disease: A comparative meta-analysis. Anthony Quagliano, et al. Front Med (Lausanne). 2022;9:943631. PMC9556862, F1
Pathway figure: Using Clustered Regularly Interspaced Short Palindromic Repeats gene editing to induce permanent expression of fetal hemoglobin in Beta-thalassemia and sickle cell disease: A comparative meta-analysis
